D-Sorbose (cpd00568) in ModelSEED biochemistry

formula C6H12O6, charge 0, mass 180.0; SMILES OCC1(O)OC[C@@H](O)[C@H](O)[C@H]1O; InChIKey LKDRXBCSQODPBY-IANNHFEVSA-N

Synonyms: D-sorbopyranose; D-xylo-Hexulose

KEGG C00764; MetaCyc D-sorbopyranose; ChEBI 48674

Formed in:
- NAD + D-Iditol <=> NADH + H+ + D-Sorbose (rxn02073, EC 1.1.1.15)
- O2 + Sorbitol => H2O2 + D-Sorbose (rxn54729)